TWS-protein phosphatase 2A complex
Organism: Drosophila melanogaster
Complex Portal accession: CPX-2293
Also called: PP2A-B55 complex

Serine/threonine phosphatase complex which dephosphorylates substrates of mitotic kinases such as Cdk1. Promotes the translocation of Gwl (Q95TN8) to its nuclear localization during cytokinesis. Required for oocyte spindle assembly.

Gene Ontology: protein phosphatase type 2A complex (GO:0000159); protein serine/threonine phosphatase activity (GO:0004722); mitotic cell cycle (GO:0000278); meiotic spindle assembly (GO:0090306)

Components:
mts (Serine/threonine-protein phosphatase PP2A, UniProt P23696)
Pp2A-29B (Serine/threonine-protein phosphatase PP2A 65 kDa regulatory subunit, UniProt P36179)
tws (Protein phosphatase PP2A 55 kDa regulatory subunit, UniProt P36872)

Comment: PSI-XML 2.5 interaction id 957
EC: 3.1.3.16
Rhea reactions: RHEA:47004, RHEA:20629
Evidence: biological system reconstruction evidence based on inference from background scientific knowledge used in manual assertion (ECO:0005547)
References: PMID 21852958, PMID 34297127, PMID 33836042, PMID 26761639